Organism: Lactobacillus plantarum WCFS1
Source: RegPrecise 3
Regulator type: RNA regulatory element
Size: 1 genes in 1 operons
Method: comparative genomics reconstruction; positions are relative to the first gene's start codon

Regulated operons:
- atcL. Element: ATACAATCATAAGGG... at -189 (score 64.1). Genes: atcL (lp_0567): Calcium-transporting ATPase (EC 3.6.3.8).

Regulon: yybP-ykoY regulon
Regulator family: RF00080
Regulog: yybP-ykoY - Lactobacillaceae
